Organism: Shewanella amazonensis (strain ATCC BAA-1098 / SB2B)

Sub-pathway: isopentenyl diphosphate from 1-deoxy-D-xylulose 5-phosphate
Step 1 of 6: 1-deoxy-D-xylulose 5-phosphate reductoisomerase, gene dxr (Sama_1145), UniProt A1S4P6, EC 1.1.1.267
  1-deoxy-D-xylulose 5-phosphate + NADPH + H(+) => 2-C-methyl-D-erythritol 4-phosphate + NADP(+) [RHEA:13717]
  Cofactors: Mg(2+), Mn(2+)
  Evidence for the pathway: by sequence model
Step 2 of 6: 2-C-methyl-D-erythritol 4-phosphate cytidylyltransferase, gene ispD (Sama_1038), UniProt A1S4D9, EC 2.7.7.60
  2-C-methyl-D-erythritol 4-phosphate + CTP + H(+) = 4-CDP-2-C-methyl-D-erythritol + diphosphate [RHEA:13429]
  Function: Catalyzes the formation of 4-diphosphocytidyl-2-C-methyl-D-erythritol from CTP and 2-C-methyl-D-erythritol 4-phosphate (MEP).
  Evidence for the pathway: by sequence model
Step 3 of 6: 4-diphosphocytidyl-2-C-methyl-D-erythritol kinase, gene ispE (Sama_2569), UniProt A1S8R5, EC 2.7.1.148
  4-CDP-2-C-methyl-D-erythritol + ATP = 4-CDP-2-C-methyl-D-erythritol 2-phosphate + ADP + H(+) [RHEA:18437]
  Evidence for the pathway: by sequence model
Step 4 of 6: 2-C-methyl-D-erythritol 2,4-cyclodiphosphate synthase, gene ispF (Sama_1039), UniProt A1S4E0, EC 4.6.1.12
  4-CDP-2-C-methyl-D-erythritol 2-phosphate = 2-C-methyl-D-erythritol 2,4-cyclic diphosphate + CMP [RHEA:23864]
  Cofactors: a divalent metal cation
  Evidence for the pathway: by sequence model
Step 5 of 6: 4-hydroxy-3-methylbut-2-en-1-yl diphosphate synthase (flavodoxin), gene ispG (Sama_2365), UniProt A1S863, EC 1.17.7.3
  (2E)-4-hydroxy-3-methylbut-2-enyl diphosphate + oxidized [flavodoxin] + H2O + 2 H(+) = 2-C-methyl-D-erythritol 2,4-cyclic diphosphate + reduced [flavodoxin] [RHEA:43604]
  Cofactors: [4Fe-4S] cluster
  Evidence for the pathway: by sequence model

Pathway: isopentenyl diphosphate biosynthesis via DXP pathway (isoprenoid biosynthesis) in Shewanella amazonensis (strain ATCC BAA-1098 / SB2B).
